Trans-synaptic complex NRXN1B-CBLN2-GRID1 regulates NMDAR signaling. (Mouse)
Organism: Mus musculus
Type: Gene Ontology causal activity model
Gene products: Cbln2, Grid1, Nrxn1

Activities:
1. signaling receptor regulator activity, enabled by trans-synaptic protein complex (made of Cbln2, Grid1, Nrxn1) [direct assay: PMID 34135511]
   input: NMDA selective glutamate receptor complex [PMID 34135511]
   occurs in: synapse [PMID 34135511]
   part of: trans-synaptic signaling by trans-synaptic complex, modulating synaptic transmission [PMID 34135511]
   indirectly positively regulates (+) step 2 (NMDA selective glutamate receptor complex NMDA glutamate receptor activity) [direct assay: PMID 34135511]

2. NMDA glutamate receptor activity, enabled by NMDA selective glutamate receptor complex [direct assay: PMID 34135511]
   occurs in: postsynaptic membrane [PMID 34135511]
   part of: NMDA selective glutamate receptor signaling pathway [PMID 34135511]